Increase, Cell injury/death leads to Intestinal barrier, disruption
Key event relationship 3197, AOP-Wiki
Upstream event: Increase, Cell injury/death
Downstream event: Intestinal barrier, disruption

Part of:
- Endocytotic lysosomal uptake leads to intestinal barrier disruption (AOP 530)